Abcc9 mouse PMID:16456098
GO-CAM causal activity model. Organism: Mus musculus.

Activities:
1. activity of Abcc9 [mutant phenotype: PMID 16456098]
   occurs in: vascular associated smooth muscle cell [PMID 16456098]
   is causally upstream of or within vascular process in circulatory system [mutant phenotype: PMID 16456098]
2. potassium channel activity, enabled by Abcc9 [mutant phenotype: PMID 16456098]
   occurs in: vascular associated smooth muscle cell [PMID 16456098]

Gene products: Abcc9